Type: complex
Organism: Homo sapiens

Targets:
[this complex] up-regulates the quantity of calcium(2+) (small molecule) by relocalization. PMID 32315830

Regulator: MCU_MICUB_variant
Identifier: SIGNOR-C499
Members: MICU2, MCU, MICU1, SMDT1, MCUB